Reactions recorded in HMDB (Homo sapiens)

5-hydroxy-7-methoxy-2-phenyl-6,8-bis[3,4,5-trihydroxy-6-(hydroxymethyl)oxan-2-yl]-4H-chromen-4-one = (4,5-dihydroxy-6-{5-hydroxy-7-methoxy-4-oxo-2-phenyl-8-[3,4,5-trihydroxy-6-(hydroxymethyl)oxan-2-yl]-4H-chromen-6-yl}-2-(hydroxymethyl)oxan-3-yl)oxidanesulfonic acid
5-hydroxy-7-methoxy-2-phenyl-6,8-bis[3,4,5-trihydroxy-6-(hydroxymethyl)oxan-2-yl]-4H-chromen-4-one = (4,5-dihydroxy-2-{5-hydroxy-7-methoxy-4-oxo-2-phenyl-6-[3,4,5-trihydroxy-6-(hydroxymethyl)oxan-2-yl]-4H-chromen-8-yl}-6-(hydroxymethyl)oxan-3-yl)oxidanesulfonic acid
5-hydroxy-7-methoxy-2-phenyl-6,8-bis[3,4,5-trihydroxy-6-(hydroxymethyl)oxan-2-yl]-4H-chromen-4-one = (3,5-dihydroxy-2-{5-hydroxy-7-methoxy-4-oxo-2-phenyl-6-[3,4,5-trihydroxy-6-(hydroxymethyl)oxan-2-yl]-4H-chromen-8-yl}-6-(hydroxymethyl)oxan-4-yl)oxidanesulfonic acid
5-hydroxy-7-methoxy-2-phenyl-6,8-bis[3,4,5-trihydroxy-6-(hydroxymethyl)oxan-2-yl]-4H-chromen-4-one = (4,5-dihydroxy-6-{5-hydroxy-7-methoxy-4-oxo-2-phenyl-6-[3,4,5-trihydroxy-6-(hydroxymethyl)oxan-2-yl]-4H-chromen-8-yl}-2-(hydroxymethyl)oxan-3-yl)oxidanesulfonic acid
5,7-dihydroxy-2-(4-methoxyphenyl)-6-[3,4,5-trihydroxy-6-(hydroxymethyl)oxan-2-yl]-4H-chromen-4-one = 3,4,5-trihydroxy-6-{[5-hydroxy-2-(4-methoxyphenyl)-4-oxo-6-[3,4,5-trihydroxy-6-(hydroxymethyl)oxan-2-yl]-4H-chromen-7-yl]oxy}oxane-2-carboxylic acid
5,7-dihydroxy-2-(4-methoxyphenyl)-6-[3,4,5-trihydroxy-6-(hydroxymethyl)oxan-2-yl]-4H-chromen-4-one = 3,4,5-trihydroxy-6-{[7-hydroxy-2-(4-methoxyphenyl)-4-oxo-6-[3,4,5-trihydroxy-6-(hydroxymethyl)oxan-2-yl]-4H-chromen-5-yl]oxy}oxane-2-carboxylic acid
5,7-dihydroxy-2-(4-hydroxyphenyl)-6-[3,4,5-trihydroxy-6-(hydroxymethyl)oxan-2-yl]-4H-chromen-4-one = 3,4,5-trihydroxy-6-{[5-hydroxy-2-(4-hydroxyphenyl)-4-oxo-6-[3,4,5-trihydroxy-6-(hydroxymethyl)oxan-2-yl]-4H-chromen-7-yl]oxy}oxane-2-carboxylic acid
5,7-dihydroxy-2-(4-hydroxyphenyl)-6-[3,4,5-trihydroxy-6-(hydroxymethyl)oxan-2-yl]-4H-chromen-4-one = 3,4,5-trihydroxy-6-{[7-hydroxy-2-(4-hydroxyphenyl)-4-oxo-6-[3,4,5-trihydroxy-6-(hydroxymethyl)oxan-2-yl]-4H-chromen-5-yl]oxy}oxane-2-carboxylic acid
5,7-dihydroxy-2-(4-hydroxyphenyl)-6-[3,4,5-trihydroxy-6-(hydroxymethyl)oxan-2-yl]-4H-chromen-4-one = 6-(4-{5,7-dihydroxy-4-oxo-6-[3,4,5-trihydroxy-6-(hydroxymethyl)oxan-2-yl]-4H-chromen-2-yl}phenoxy)-3,4,5-trihydroxyoxane-2-carboxylic acid
5-hydroxy-2-(4-hydroxyphenyl)-7-methoxy-8-[3,4,5-trihydroxy-6-(hydroxymethyl)oxan-2-yl]-4H-chromen-4-one = 3,4,5-trihydroxy-6-(4-{5-hydroxy-7-methoxy-4-oxo-8-[3,4,5-trihydroxy-6-(hydroxymethyl)oxan-2-yl]-4H-chromen-2-yl}phenoxy)oxane-2-carboxylic acid
5-hydroxy-2-(4-hydroxyphenyl)-7-methoxy-8-[3,4,5-trihydroxy-6-(hydroxymethyl)oxan-2-yl]-4H-chromen-4-one = 3,4,5-trihydroxy-6-{[2-(4-hydroxyphenyl)-7-methoxy-4-oxo-8-[3,4,5-trihydroxy-6-(hydroxymethyl)oxan-2-yl]-4H-chromen-5-yl]oxy}oxane-2-carboxylic acid
5-hydroxy-2-(4-hydroxyphenyl)-7-methoxy-8-[3,4,5-trihydroxy-6-(hydroxymethyl)oxan-2-yl]-4H-chromen-4-one = {4,5-dihydroxy-2-[5-hydroxy-2-(4-hydroxyphenyl)-7-methoxy-4-oxo-4H-chromen-8-yl]-6-(hydroxymethyl)oxan-3-yl}oxidanesulfonic acid
5-hydroxy-2-(4-hydroxyphenyl)-7-methoxy-8-[3,4,5-trihydroxy-6-(hydroxymethyl)oxan-2-yl]-4H-chromen-4-one = {3,5-dihydroxy-2-[5-hydroxy-2-(4-hydroxyphenyl)-7-methoxy-4-oxo-4H-chromen-8-yl]-6-(hydroxymethyl)oxan-4-yl}oxidanesulfonic acid
5-hydroxy-2-(4-hydroxyphenyl)-7-methoxy-8-[3,4,5-trihydroxy-6-(hydroxymethyl)oxan-2-yl]-4H-chromen-4-one = {4,5-dihydroxy-6-[5-hydroxy-2-(4-hydroxyphenyl)-7-methoxy-4-oxo-4H-chromen-8-yl]-2-(hydroxymethyl)oxan-3-yl}oxidanesulfonic acid
5,6-dihydroxy-2-(4-hydroxyphenyl)-7-methoxy-8-[3,4,5-trihydroxy-6-(hydroxymethyl)oxan-2-yl]-4H-chromen-4-one = 3,4,5-trihydroxy-6-{[5-hydroxy-2-(4-hydroxyphenyl)-7-methoxy-4-oxo-8-[3,4,5-trihydroxy-6-(hydroxymethyl)oxan-2-yl]-4H-chromen-6-yl]oxy}oxane-2-carboxylic acid
5,6-dihydroxy-2-(4-hydroxyphenyl)-7-methoxy-8-[3,4,5-trihydroxy-6-(hydroxymethyl)oxan-2-yl]-4H-chromen-4-one = 6-(4-{5,6-dihydroxy-7-methoxy-4-oxo-8-[3,4,5-trihydroxy-6-(hydroxymethyl)oxan-2-yl]-4H-chromen-2-yl}phenoxy)-3,4,5-trihydroxyoxane-2-carboxylic acid
5,6-dihydroxy-2-(4-hydroxyphenyl)-7-methoxy-8-[3,4,5-trihydroxy-6-(hydroxymethyl)oxan-2-yl]-4H-chromen-4-one = 3,4,5-trihydroxy-6-{[6-hydroxy-2-(4-hydroxyphenyl)-7-methoxy-4-oxo-8-[3,4,5-trihydroxy-6-(hydroxymethyl)oxan-2-yl]-4H-chromen-5-yl]oxy}oxane-2-carboxylic acid
5,6-dihydroxy-2-(4-hydroxyphenyl)-7-methoxy-8-[3,4,5-trihydroxy-6-(hydroxymethyl)oxan-2-yl]-4H-chromen-4-one = ({6-[5,6-dihydroxy-2-(4-hydroxyphenyl)-7-methoxy-4-oxo-4H-chromen-8-yl]-3,4,5-trihydroxyoxan-2-yl}methoxy)sulfonic acid
5,6-dihydroxy-2-(4-hydroxyphenyl)-7-methoxy-8-[3,4,5-trihydroxy-6-(hydroxymethyl)oxan-2-yl]-4H-chromen-4-one = {2-[5,6-dihydroxy-2-(4-hydroxyphenyl)-7-methoxy-4-oxo-4H-chromen-8-yl]-4,5-dihydroxy-6-(hydroxymethyl)oxan-3-yl}oxidanesulfonic acid
5,6-dihydroxy-2-(4-hydroxyphenyl)-7-methoxy-8-[3,4,5-trihydroxy-6-(hydroxymethyl)oxan-2-yl]-4H-chromen-4-one = {2-[5,6-dihydroxy-2-(4-hydroxyphenyl)-7-methoxy-4-oxo-4H-chromen-8-yl]-3,5-dihydroxy-6-(hydroxymethyl)oxan-4-yl}oxidanesulfonic acid
5,6-dihydroxy-2-(4-hydroxyphenyl)-7-methoxy-8-[3,4,5-trihydroxy-6-(hydroxymethyl)oxan-2-yl]-4H-chromen-4-one = {6-[5,6-dihydroxy-2-(4-hydroxyphenyl)-7-methoxy-4-oxo-4H-chromen-8-yl]-4,5-dihydroxy-2-(hydroxymethyl)oxan-3-yl}oxidanesulfonic acid
5,7-dihydroxy-2-(4-hydroxyphenyl)-8-[3,4,5-trihydroxy-6-(hydroxymethyl)oxan-2-yl]-4H-chromen-4-one = 6-(4-{5,7-dihydroxy-4-oxo-8-[3,4,5-trihydroxy-6-(hydroxymethyl)oxan-2-yl]-4H-chromen-2-yl}phenoxy)-3,4,5-trihydroxyoxane-2-carboxylic acid
5,7-dihydroxy-2-(4-hydroxyphenyl)-8-[3,4,5-trihydroxy-6-(hydroxymethyl)oxan-2-yl]-4H-chromen-4-one = 3,4,5-trihydroxy-6-{[7-hydroxy-2-(4-hydroxyphenyl)-4-oxo-8-[3,4,5-trihydroxy-6-(hydroxymethyl)oxan-2-yl]-4H-chromen-5-yl]oxy}oxane-2-carboxylic acid
5,7-dihydroxy-2-(4-hydroxyphenyl)-8-[3,4,5-trihydroxy-6-(hydroxymethyl)oxan-2-yl]-4H-chromen-4-one = 3,4,5-trihydroxy-6-{[5-hydroxy-2-(4-hydroxyphenyl)-4-oxo-8-[3,4,5-trihydroxy-6-(hydroxymethyl)oxan-2-yl]-4H-chromen-7-yl]oxy}oxane-2-carboxylic acid
5-hydroxy-7-methoxy-2-phenyl-8-[3,4,5-trihydroxy-6-(hydroxymethyl)oxan-2-yl]-4H-chromen-4-one = 3,4,5-trihydroxy-6-({7-methoxy-4-oxo-2-phenyl-8-[3,4,5-trihydroxy-6-(hydroxymethyl)oxan-2-yl]-4H-chromen-5-yl}oxy)oxane-2-carboxylic acid
5,6,7-trihydroxy-2-(4-hydroxyphenyl)-8-[3,4,5-trihydroxy-6-(hydroxymethyl)oxan-2-yl]-4H-chromen-4-one = 6-{[5,7-dihydroxy-2-(4-hydroxyphenyl)-4-oxo-8-[3,4,5-trihydroxy-6-(hydroxymethyl)oxan-2-yl]-4H-chromen-6-yl]oxy}-3,4,5-trihydroxyoxane-2-carboxylic acid
5,6,7-trihydroxy-2-(4-hydroxyphenyl)-8-[3,4,5-trihydroxy-6-(hydroxymethyl)oxan-2-yl]-4H-chromen-4-one = 3,4,5-trihydroxy-6-(4-{5,6,7-trihydroxy-4-oxo-8-[3,4,5-trihydroxy-6-(hydroxymethyl)oxan-2-yl]-4H-chromen-2-yl}phenoxy)oxane-2-carboxylic acid
5,6,7-trihydroxy-2-(4-hydroxyphenyl)-8-[3,4,5-trihydroxy-6-(hydroxymethyl)oxan-2-yl]-4H-chromen-4-one = 6-{[6,7-dihydroxy-2-(4-hydroxyphenyl)-4-oxo-8-[3,4,5-trihydroxy-6-(hydroxymethyl)oxan-2-yl]-4H-chromen-5-yl]oxy}-3,4,5-trihydroxyoxane-2-carboxylic acid
5,6,7-trihydroxy-2-(4-hydroxyphenyl)-8-[3,4,5-trihydroxy-6-(hydroxymethyl)oxan-2-yl]-4H-chromen-4-one = 6-{[5,6-dihydroxy-2-(4-hydroxyphenyl)-4-oxo-8-[3,4,5-trihydroxy-6-(hydroxymethyl)oxan-2-yl]-4H-chromen-7-yl]oxy}-3,4,5-trihydroxyoxane-2-carboxylic acid
5,6,7-trihydroxy-2-(4-hydroxyphenyl)-8-[3,4,5-trihydroxy-6-(hydroxymethyl)oxan-2-yl]-4H-chromen-4-one = [4,5-dihydroxy-6-(hydroxymethyl)-2-[5,6,7-trihydroxy-2-(4-hydroxyphenyl)-4-oxo-4H-chromen-8-yl]oxan-3-yl]oxidanesulfonic acid
5,6,7-trihydroxy-2-(4-hydroxyphenyl)-8-[3,4,5-trihydroxy-6-(hydroxymethyl)oxan-2-yl]-4H-chromen-4-one = [3,5-dihydroxy-2-(hydroxymethyl)-6-[5,6,7-trihydroxy-2-(4-hydroxyphenyl)-4-oxo-4H-chromen-8-yl]oxan-4-yl]oxidanesulfonic acid
5,6,7-trihydroxy-2-(4-hydroxyphenyl)-8-[3,4,5-trihydroxy-6-(hydroxymethyl)oxan-2-yl]-4H-chromen-4-one = [4,5-dihydroxy-2-(hydroxymethyl)-6-[5,6,7-trihydroxy-2-(4-hydroxyphenyl)-4-oxo-4H-chromen-8-yl]oxan-3-yl]oxidanesulfonic acid
5,6-dihydroxy-7-methoxy-2-phenyl-8-[3,4,5-trihydroxy-6-(hydroxymethyl)oxan-2-yl]-4H-chromen-4-one = 3,4,5-trihydroxy-6-({5-hydroxy-7-methoxy-4-oxo-2-phenyl-8-[3,4,5-trihydroxy-6-(hydroxymethyl)oxan-2-yl]-4H-chromen-6-yl}oxy)oxane-2-carboxylic acid
5,6-dihydroxy-7-methoxy-2-phenyl-8-[3,4,5-trihydroxy-6-(hydroxymethyl)oxan-2-yl]-4H-chromen-4-one = 3,4,5-trihydroxy-6-({6-hydroxy-7-methoxy-4-oxo-2-phenyl-8-[3,4,5-trihydroxy-6-(hydroxymethyl)oxan-2-yl]-4H-chromen-5-yl}oxy)oxane-2-carboxylic acid
5,6,7-trihydroxy-2-phenyl-8-[3,4,5-trihydroxy-6-(hydroxymethyl)oxan-2-yl]-4H-chromen-4-one = 6-({5,7-dihydroxy-4-oxo-2-phenyl-8-[3,4,5-trihydroxy-6-(hydroxymethyl)oxan-2-yl]-4H-chromen-6-yl}oxy)-3,4,5-trihydroxyoxane-2-carboxylic acid
5,6,7-trihydroxy-2-phenyl-8-[3,4,5-trihydroxy-6-(hydroxymethyl)oxan-2-yl]-4H-chromen-4-one = 6-({6,7-dihydroxy-4-oxo-2-phenyl-8-[3,4,5-trihydroxy-6-(hydroxymethyl)oxan-2-yl]-4H-chromen-5-yl}oxy)-3,4,5-trihydroxyoxane-2-carboxylic acid
5,6,7-trihydroxy-2-phenyl-8-[3,4,5-trihydroxy-6-(hydroxymethyl)oxan-2-yl]-4H-chromen-4-one = 6-({5,6-dihydroxy-4-oxo-2-phenyl-8-[3,4,5-trihydroxy-6-(hydroxymethyl)oxan-2-yl]-4H-chromen-7-yl}oxy)-3,4,5-trihydroxyoxane-2-carboxylic acid
5-hydroxy-2-(3-hydroxyphenyl)-7-methoxy-8-[3,4,5-trihydroxy-6-(hydroxymethyl)oxan-2-yl]-4H-chromen-4-one = 3,4,5-trihydroxy-6-(3-{5-hydroxy-7-methoxy-4-oxo-8-[3,4,5-trihydroxy-6-(hydroxymethyl)oxan-2-yl]-4H-chromen-2-yl}phenoxy)oxane-2-carboxylic acid
5-hydroxy-2-(3-hydroxyphenyl)-7-methoxy-8-[3,4,5-trihydroxy-6-(hydroxymethyl)oxan-2-yl]-4H-chromen-4-one = 3,4,5-trihydroxy-6-{[2-(3-hydroxyphenyl)-7-methoxy-4-oxo-8-[3,4,5-trihydroxy-6-(hydroxymethyl)oxan-2-yl]-4H-chromen-5-yl]oxy}oxane-2-carboxylic acid
5-hydroxy-2-(3-hydroxyphenyl)-7-methoxy-8-[3,4,5-trihydroxy-6-(hydroxymethyl)oxan-2-yl]-4H-chromen-4-one = {4,5-dihydroxy-2-[5-hydroxy-2-(3-hydroxyphenyl)-7-methoxy-4-oxo-4H-chromen-8-yl]-6-(hydroxymethyl)oxan-3-yl}oxidanesulfonic acid
5-hydroxy-2-(3-hydroxyphenyl)-7-methoxy-8-[3,4,5-trihydroxy-6-(hydroxymethyl)oxan-2-yl]-4H-chromen-4-one = {3,5-dihydroxy-2-[5-hydroxy-2-(3-hydroxyphenyl)-7-methoxy-4-oxo-4H-chromen-8-yl]-6-(hydroxymethyl)oxan-4-yl}oxidanesulfonic acid
5-hydroxy-2-(3-hydroxyphenyl)-7-methoxy-8-[3,4,5-trihydroxy-6-(hydroxymethyl)oxan-2-yl]-4H-chromen-4-one = {4,5-dihydroxy-6-[5-hydroxy-2-(3-hydroxyphenyl)-7-methoxy-4-oxo-4H-chromen-8-yl]-2-(hydroxymethyl)oxan-3-yl}oxidanesulfonic acid
5,6-dihydroxy-2-(4-hydroxyphenyl)-7-methoxy-8-(3,4,5-trihydroxyoxan-2-yl)-4H-chromen-4-one = 3,4,5-trihydroxy-6-{[5-hydroxy-2-(4-hydroxyphenyl)-7-methoxy-4-oxo-8-(3,4,5-trihydroxyoxan-2-yl)-4H-chromen-6-yl]oxy}oxane-2-carboxylic acid
5,6-dihydroxy-2-(4-hydroxyphenyl)-7-methoxy-8-(3,4,5-trihydroxyoxan-2-yl)-4H-chromen-4-one = 3,4,5-trihydroxy-6-{[6-hydroxy-2-(4-hydroxyphenyl)-7-methoxy-4-oxo-8-(3,4,5-trihydroxyoxan-2-yl)-4H-chromen-5-yl]oxy}oxane-2-carboxylic acid
2-(3,4-dihydroxyphenyl)-5-hydroxy-7-methoxy-8-(3,4,5-trihydroxyoxan-2-yl)-4H-chromen-4-one = 3,4,5-trihydroxy-6-{2-hydroxy-5-[5-hydroxy-7-methoxy-4-oxo-8-(3,4,5-trihydroxyoxan-2-yl)-4H-chromen-2-yl]phenoxy}oxane-2-carboxylic acid
2-(3,4-dihydroxyphenyl)-5-hydroxy-7-methoxy-8-(3,4,5-trihydroxyoxan-2-yl)-4H-chromen-4-one = 3,4,5-trihydroxy-6-{2-hydroxy-4-[5-hydroxy-7-methoxy-4-oxo-8-(3,4,5-trihydroxyoxan-2-yl)-4H-chromen-2-yl]phenoxy}oxane-2-carboxylic acid
6-(3,4-dihydroxy-6-methyl-5-oxooxan-2-yl)-2-(3,4-dihydroxyphenyl)-5,7-dihydroxy-4H-chromen-4-one = 6-{4-[6-(3,4-dihydroxy-6-methyl-5-oxooxan-2-yl)-5,7-dihydroxy-4-oxo-4H-chromen-2-yl]-2-hydroxyphenoxy}-3,4,5-trihydroxyoxane-2-carboxylic acid
6-(3,4-dihydroxy-6-methyl-5-oxooxan-2-yl)-2-(3,4-dihydroxyphenyl)-5,7-dihydroxy-4H-chromen-4-one = 6-{5-[6-(3,4-dihydroxy-6-methyl-5-oxooxan-2-yl)-5,7-dihydroxy-4-oxo-4H-chromen-2-yl]-2-hydroxyphenoxy}-3,4,5-trihydroxyoxane-2-carboxylic acid
6-(3,4-dihydroxy-6-methyl-5-oxooxan-2-yl)-2-(3,4-dihydroxyphenyl)-5,7-dihydroxy-4H-chromen-4-one = 6-{[6-(3,4-dihydroxy-6-methyl-5-oxooxan-2-yl)-2-(3,4-dihydroxyphenyl)-7-hydroxy-4-oxo-4H-chromen-5-yl]oxy}-3,4,5-trihydroxyoxane-2-carboxylic acid
6-(3,4-dihydroxy-6-methyl-5-oxooxan-2-yl)-2-(3,4-dihydroxyphenyl)-5,7-dihydroxy-4H-chromen-4-one = 6-{[6-(3,4-dihydroxy-6-methyl-5-oxooxan-2-yl)-2-(3,4-dihydroxyphenyl)-5-hydroxy-4-oxo-4H-chromen-7-yl]oxy}-3,4,5-trihydroxyoxane-2-carboxylic acid
6-(3,4-dihydroxy-6-methyl-5-oxooxan-2-yl)-5,7-dihydroxy-2-(3-hydroxyphenyl)-4H-chromen-4-one = 6-{[6-(3,4-dihydroxy-6-methyl-5-oxooxan-2-yl)-7-hydroxy-2-(3-hydroxyphenyl)-4-oxo-4H-chromen-5-yl]oxy}-3,4,5-trihydroxyoxane-2-carboxylic acid
6-(3,4-dihydroxy-6-methyl-5-oxooxan-2-yl)-5,7-dihydroxy-2-(3-hydroxyphenyl)-4H-chromen-4-one = 6-{[6-(3,4-dihydroxy-6-methyl-5-oxooxan-2-yl)-5-hydroxy-2-(3-hydroxyphenyl)-4-oxo-4H-chromen-7-yl]oxy}-3,4,5-trihydroxyoxane-2-carboxylic acid
6-(3,4-dihydroxy-6-methyl-5-oxooxan-2-yl)-5,7-dihydroxy-2-(4-hydroxy-3-methoxyphenyl)-4H-chromen-4-one = 6-{[6-(3,4-dihydroxy-6-methyl-5-oxooxan-2-yl)-5-hydroxy-2-(4-hydroxy-3-methoxyphenyl)-4-oxo-4H-chromen-7-yl]oxy}-3,4,5-trihydroxyoxane-2-carboxylic acid
6-(3,4-dihydroxy-6-methyl-5-oxooxan-2-yl)-5,7-dihydroxy-2-(4-hydroxy-3-methoxyphenyl)-4H-chromen-4-one = 6-{[6-(3,4-dihydroxy-6-methyl-5-oxooxan-2-yl)-7-hydroxy-2-(4-hydroxy-3-methoxyphenyl)-4-oxo-4H-chromen-5-yl]oxy}-3,4,5-trihydroxyoxane-2-carboxylic acid
6-(3,4-dihydroxy-6-methyl-5-oxooxan-2-yl)-5,7-dihydroxy-2-(4-hydroxy-3-methoxyphenyl)-4H-chromen-4-one = 6-{4-[6-(3,4-dihydroxy-6-methyl-5-oxooxan-2-yl)-5,7-dihydroxy-4-oxo-4H-chromen-2-yl]-2-methoxyphenoxy}-3,4,5-trihydroxyoxane-2-carboxylic acid
6-(3,4-dihydroxy-6-methyl-5-oxooxan-2-yl)-5,7-dihydroxy-2-(4-hydroxy-3-methoxyphenyl)-4H-chromen-4-one = {2-[5,7-dihydroxy-2-(4-hydroxy-3-methoxyphenyl)-4-oxo-4H-chromen-6-yl]-4-hydroxy-6-methyl-5-oxooxan-3-yl}oxidanesulfonic acid
6-(3,4-dihydroxy-6-methyl-5-oxooxan-2-yl)-5,7-dihydroxy-2-(4-hydroxy-3-methoxyphenyl)-4H-chromen-4-one = {2-[5,7-dihydroxy-2-(4-hydroxy-3-methoxyphenyl)-4-oxo-4H-chromen-6-yl]-3-hydroxy-6-methyl-5-oxooxan-4-yl}oxidanesulfonic acid
6-(3,4-dihydroxy-6-methyl-5-oxooxan-2-yl)-5,7-dihydroxy-2-(3-methoxyphenyl)-4H-chromen-4-one = 6-{[6-(3,4-dihydroxy-6-methyl-5-oxooxan-2-yl)-5-hydroxy-2-(3-methoxyphenyl)-4-oxo-4H-chromen-7-yl]oxy}-3,4,5-trihydroxyoxane-2-carboxylic acid
6-(3,4-dihydroxy-6-methyl-5-oxooxan-2-yl)-5,7-dihydroxy-2-(3-methoxyphenyl)-4H-chromen-4-one = 6-{[6-(3,4-dihydroxy-6-methyl-5-oxooxan-2-yl)-7-hydroxy-2-(3-methoxyphenyl)-4-oxo-4H-chromen-5-yl]oxy}-3,4,5-trihydroxyoxane-2-carboxylic acid
6-(3,4-dihydroxy-6-methyl-5-oxooxan-2-yl)-5,7-dihydroxy-2-(4-hydroxyphenyl)-4H-chromen-4-one = 6-{[6-(3,4-dihydroxy-6-methyl-5-oxooxan-2-yl)-7-hydroxy-2-(4-hydroxyphenyl)-4-oxo-4H-chromen-5-yl]oxy}-3,4,5-trihydroxyoxane-2-carboxylic acid